Organism: Homo sapiens
Source: PanglaoDB, cell type

Members (64):
ALPL, BGLAP, BMP1, C5AR1, CALB1, CCL11, CCN5, CD44, COL11A1, COL11A2, COL12A1, COL1A1, CX3CL1, CXCL12, CYP27B1, EFNB2, EGFL6, EPHB4, ESR1, F2R, FAS, FGFR1, FGFR2, FOXO1, GPER1, HIF1A, IBSP, IL33, INSR, ITGA2, ITGA5, LRP4, LRP5, MAGED1, MMP13, NF2, NLRP3, NOD1, NOD2, NPNT, OLFML1, OLFML2B, P2RX4, P2RX5, P86547, PARD6G, PENK, PHEX, PLCD4, POSTN
PTH1R, RUNX2, SFRP4, SLC6A6, SOCS3, SP7, SPP1, THY1, TLR5, TNFRSF10A, TNFSF11, VCAM1, VDR, WNT5A

Category: Osteoblasts